Compound: Propoxur
KEGG compound C14334
Also called: Aprocarb; 2-Isopropoxyphenyl N-methylcarbamate

Properties
* Formula: C11H15NO3
* Exact mass: 209.1052
* Mol weight: 209.2417

Classification
* Pesticides > Pesticides > Insecticides > Carbamate insecticides
* Animal drugs in Japan > 99  Agents for not mainly purpose of therapeutic > 993  Insecticides and insect-repellents > 9935  Carbamate, derivatives and preparations

Comment
* Same as: D08442

Cross-references
* CAS: 114-26-1
* PubChem: 17395334
* ChEBI: 34938
* NIKKAJI: J2.893B
